Curated chemical-gene interactions, Comparative Toxicogenomics Database
Organism: Didelphidae

Interactions in context:
- the compound inhibits the reaction [FGF23 protein results in decreased uptake of Phosphates] (PMID 12032146)

Compound: SB 203580 (MeSH C093642)
